Purine metabolism (salvage)

Organism: Cryptosporidium hominis TU502
Source: Library of Apicomplexan Metabolic Pathways (LAMP)

Enzymes:
- IMP dehydrogenase; EC Number: 1.1.1.205; Gene id: Chro.60012
- Ribonucleotide di-P reductase; EC Number: 1.17.4.1; Gene id: Chro.60090
- Ribonucleotide reductase; EC Number: 1.17.4.1; Gene id: Chro.60230
- TRX reductase; EC Number: 1.8.1.9; Gene id: Chro.20464
- Adenosine kinase; EC Number: 2.7.1.20; Gene id: Missing in annotation
- Adenylate kinase; EC Number: 2.7.4.3; Gene id: Chro.30373
- Adenylate kinase; EC Number: 2.7.4.3; Gene id: Chro.50037
- Nucleoside-diphosphate kinase; EC Number: 2.7.4.6; Gene id: Chro.40219
- Nucleoside-diphosphate kinase; EC Number: 2.7.4.6; Gene id: Chro.50237
- Guanylate kinase; EC Number: 2.7.4.8; Gene id: Chro.70250
- 5'-nucleotidase; EC Number: 3.1.3.5; Gene id: Chro.50026
- 3',5'-cyclic-nucleotide phosphodiesterase; EC Number: 3.1.4.17; Gene id: Chro.30269
- 3',5'-cyclic-nucleotide phosphodiesterase; EC Number: 3.1.4.17; Gene id: Chro.60068
- 3',5'-cyclic-nucleotide phosphodiesterase; EC Number: 3.1.4.17; Gene id: Chro.60462
- AMP deaminase; EC Number: 3.5.4.6; Gene id: Chro.40214
- Inorganic diphosphatase; EC Number: 3.6.1.1; Gene id: Chro.40159
- Ecto-nucleoside triphosphate diphosphohydrolase; EC Number: 3.6.1.15; Gene id: Missing in annotation
- Nucleoside-triphosphate pyrophosphatase; EC Number: 3.6.1.19; Gene id: Chro.40472
- Apyrase; EC Number: 3.6.1.5; Gene id: Chro.60194
- Adenylate cyclase; EC Number: 4.6.1.1; Gene id: Chro.20139
- Adenylate cyclase; EC Number: 4.6.1.1; Gene id: Chro.40352
- Guanylate cyclase; EC Number: 4.6.1.2; Gene id: Chro.30141
- GMP synthase; EC Number: 6.3.5.2; Gene id: Chro.50499
- Equilibrative nucleoside (adenosine) transporter; EC Number: none; Gene id: Chro.20039

The purine nucleotides are not only required as components of nucleic acids, but also as cofactors of metabolic processes and as a source of energy (ATP). Apicomplexa cannot synthesise purine rings de novo and salvage them from host. The putative transporters involved in the uptake of purine bases and nucleosides from parasitophorous vacuole are present in all apicomplexans including Toxoplasma gondii, Plasmodium falciparum and Cryptosporidium parvum. There were four transporters identified in T. gondii of which three are present in the genome of ME49 strain, whereas all four are present in VEG and GT1 strain genomes. In contrast, a single purine nucleotide transporter is present in Cryptosporidium species. It was identified as an ortholog of the adenosine transporter in C. parvum [1]. Cryptosporidium species possess limited set of enzymes involved in the salvage and inter-conversion of purines. Although an early study suggested the expression of hypoxanthine-xanthine-guanine phosphoribosyltransferase (HXGPRT) and adenine phosphoribosyltransferase (APRT) [2], both these enzymes are absent in all Cryptosporidium genomes sequenced. In addition, the treatment of C. parvum with 6-thioxanthine had no effect strongly suggesting the absence of HXGPRT [3]. All these suggest that adenosine is the only source of purine in Cryptosporidia. Adenosine kinase (AK) is present in the genomes of Cryptosporidia species. The transgenic expression of putative C. parvum adenosine kinase gene complements the enzymatic activity in the T. gondii AK null mutant [3]. The downstream enzymes involved in the inter-conversion of AMP to GMP (IMP dehydrogenase and GMP synthase) are also present in Cryptosporidium parvum and Cryptosporidium hominis. The sensitivity and inhibition of development of C. parvum to IMP dehydrogenase inhibitors such as mycophenolic acid and ribavrin confirms the presence of this enzymatic activity. Unlike mammalian cells and T. gondii, IMP dehydrogenase is a potential drug target in C. parvum as this is the only route of guanine nucleotide synthesis[3].
Nucleoside catabolism

Sources and fates of metabolites:
- substrate Adenosine, from Host
- product dATP/dGTP, used in DNA replication
- substrate ATP/GTP, from Transcription, Many metabolic pathways
- substrate Glutamine, from Glutamate metabolism
- product Glutamate, used in Glutamate metabolism
